MNXR163431: (2S)-3-sulfolactaldehyde:NAD+ oxidoreductase

Reaction: NADH + 2 H(+) + (2S)-3-sulfolactate = (2S)-3-sulfolactaldehyde + NAD(+) + H2O
Mass and charge balanced.
Compounds:
- NADH (MNXM10; chebi:57945), C21H27N7O14P2, charge -2, SMILES NC(=O)C1=CN([C@@H]2O[C@H](COP(=O)([O-])OP(=O)([O-])OC[C@H]3O[C@@H](N4C=NC5=C4N=CN=C5N)[C@H](O)[C@@H]3O)[C@@H](O)[C@H]2O)C=CC1
- H(+) (MNXM1; mnx:PROTON), H, charge 1, SMILES [H+]
- (2S)-3-sulfolactate (MNXM90148; chebi:61289), C3H4O6S, charge -2, SMILES O=C([O-])[C@H](O)CS(=O)(=O)[O-]
- (2S)-3-sulfolactaldehyde (MNXM145743; chebi:90109), C3H5O5S, charge -1, SMILES O=C[C@H](O)CS(=O)(=O)[O-]
- NAD(+) (MNXM8; chebi:57540), C21H26N7O14P2, charge -1, SMILES NC(=O)C1=CC=C[N+]([C@@H]2O[C@H](COP(=O)([O-])OP(=O)([O-])OC[C@H]3O[C@@H](N4C=NC5=C4N=CN=C5N)[C@H](O)[C@@H]3O)[C@@H](O)[C@H]2O)=C1
- H2O (WATER; mnx:WATER), H2O, charge 0, SMILES [H]O[H]
EC numbers: 1.2.1.97 (3-sulfolactaldehyde dehydrogenase)

The same reaction in each source database:
- KEGG R11677 ((2S)-3-sulfolactaldehyde:NAD+ oxidoreductase): (2S)-3-Sulfolactaldehyde + NAD+ + H2O <=> (S)-3-Sulfolactate + NADH + H+
- Rhea 47932: (2S)-3-sulfolactaldehyde + NAD(+) + H2O = (2S)-3-sulfolactate + NADH + 2 H(+)
